MNXR169394: reaction in the MetaNetX namespace

Reaction: H(+) + N-docosanoylglycine + CoA = glycine + docosanoyl-CoA
Mass and charge balanced.
Compounds:
- H(+) (MNXM1; mnx:PROTON), H, charge 1, SMILES [H+]
- N-docosanoylglycine (MNXM43397; chebi:87410), C24H46NO3, charge -1, SMILES CCCCCCCCCCCCCCCCCCCCCC(=O)NCC(=O)[O-]
- CoA (MNXM727276; chebi:57287), C21H32N7O16P3S, charge -4, SMILES CC(C)(COP(=O)([O-])OP(=O)([O-])OC[C@H]1O[C@@H](N2C=NC3=C2N=CN=C3N)[C@H](O)[C@@H]1OP(=O)([O-])[O-])[C@@H](O)C(=O)NCCC(=O)NCCS
- glycine (MNXM29; chebi:57305), C2H5NO2, charge 0, SMILES [NH3+]CC(=O)[O-]
- docosanoyl-CoA (MNXM726559; chebi:65059), C43H74N7O17P3S, charge -4, SMILES CCCCCCCCCCCCCCCCCCCCCC(=O)SCCNC(=O)CCNC(=O)[C@H](O)C(C)(C)COP(=O)([O-])OP(=O)([O-])OC[C@H]1O[C@@H](N2C=NC3=C2N=CN=C3N)[C@H](O)[C@@H]1OP(=O)([O-])[O-]

The same reaction in each source database:
- Rhea 49780: docosanoyl-CoA + glycine = N-docosanoylglycine + CoA + H(+)
